STK39
Mus musculus, iPTMnet

Note: the organism is that of the substrates

Substrates (phosphorylation sites) (1):
- Slc12a5 (solute carrier family 12, member 5): T1029 (UniProt); T929 (UniProt); PMID 19665974
